Sepsis and mitochondrial quality control mechanisms
Decoding Sepsis: Unraveling Key Signaling Pathways for Targeted Therapies. Lingxuan Tang, et al. Research (Wash D C). 2025 Oct 01;8(NA). PMC12484860, F5

Sepsis and mitochondrial quality control mechanisms. Mitochondria, the powerhouses of the cell, rely on tightly regulated mechanisms to maintain their function. Fatty acid oxidation (FAO), a critical energy-generating pathway in mitochondria, is inhibited during sepsis to lead to insufficient energy production. Mitochondrial transcription factor A (TFAM), which stabilizes and regulates mitochondrial DNA transcription, is essential for mitochondrial genome maintenance. However, in sepsis, TFAM expression and function may be impaired, negatively affecting mitochondrial biogenesis. Additionally, nuclear respiratory factor (NRF), a key transcription factor for mitochondrial biogenesis, is activated by PGC-1α, a master regulator of energy metabolism. PGC-1α enhances NRF activity, promoting mitochondrial biogenesis and OXPHOS in response to energy demands. During sepsis, reduced PGC-1α expression and activity lead to diminished mitochondrial biogenesis, which worsens mitochondrial dysfunction and cellular impairment. (By Figdraw.)

Text mining of the figure suggests these Homo sapiens genes: TFAM, STAT3, NRF1, SIRT1
